DTNB (dystrobrevin beta)
Homo sapiens, PhosphoSitePlus regulatory sites

Protein type: Calcium-binding; Motility/polarity/chemotaxis
UniProt: O60941

Modified sites with a known effect (1):
- T11 phosphorylation: ESGNKRKtMAEKRQL | function: molecular association, regulation | protein binding: KIF1A (induced) | PMID 22978324
